# BTB/POZ domain-containing protein 7
KEGG ortholog K10479
Symbol: BTBD7

Functional classification
KEGG Orthology (KO) > Brite Hierarchies > Protein families: genetic information processing > Ubiquitin system
Ubiquitin system > Ubiquitin ligases (E3) > Multi subunit type E3 > Cul3 complex > Adoptor and target recognizing subunit (BTB)

Genes in model organisms
Homo sapiens (human): BTBD7
Mus musculus (house mouse): Btbd7
Drosophila melanogaster (fruit fly): CG16952
Caenorhabditis elegans (nematode): C39F7.5
Rattus norvegicus (rat): Btbd7
Danio rerio (zebrafish): btbd7

References
Onodera T et al. Btbd7 regulates epithelial cell dynamics and branching morphogenesis. Science 329:562-5 (2010) PMID:20671187
